MNXR104725: D-tartrate transport via proton symport (3 H) (periplasm)

Reaction: 3 PMF (MNXM01) [side 1] + (S,S)-tartrate (MNXM7948) [side 1] = 3 PMF (MNXM01) [side 2] + (S,S)-tartrate (MNXM7948) [side 2]
Mass and charge balanced. Transport between compartments.

The same reaction in each source database:
- BiGG TARTt2_3pp (D-tartrate transport via proton symport (3 H) (periplasm)): 3 H+ [cytosol] + D-tartrate [cytosol] = 3 H+ [periplasm] + D-tartrate [periplasm]
